MNXR179102: S-adenosyl-L-methionine:tRNA (guanine-N1-)-methyltransferase

Reaction: S-adenosyl-L-homocysteine + tRNA containing N1-methylguanine = S-adenosyl-L-methionine + tRNA-Holder
Not balanced or not checked.
Compounds:
- S-adenosyl-L-homocysteine (MNXM1102167; chebi:57856), C14H20N6O5S, charge 0, SMILES NC1=NC=NC2=C1N=CN2[C@@H]1O[C@H](CSCC[C@H]([NH3+])C(=O)[O-])[C@@H](O)[C@H]1O
- tRNA containing N1-methylguanine (MNXM6426; keggC:C04157), C21H32N5O20P3*2, charge 0, SMILES [*][C@@H]1O[C@H](COP(=O)(O)O[C@H]2[C@@H](O)[C@H](N3C=NC4=C3N=C(N)N(C)C4=O)O[C@@H]2COP(=O)(O)O[C@H]2[C@@H](O)[C@H]([*])O[C@@H]2COP(=O)(O)O)[C@@H](O)[C@H]1O
- S-adenosyl-L-methionine (MNXM1363767; chebi:59789), C15H23N6O5S, charge 1, SMILES C[S+](CC[C@H]([NH3+])C(=O)[O-])C[C@H]1O[C@@H](N2C=NC3=C2N=CN=C3N)[C@H](O)[C@@H]1O
- tRNA-Holder (MNXM722275; seedM:cpd28567), C15H21O19P3*5, charge -3, SMILES [*]O[C@H]1[C@@H](O)[C@H]([*])O[C@@H]1COP(=O)([O-])O[C@H]1[C@@H](O)[C@H]([*])O[C@@H]1COP(=O)([O-])O[C@H]1[C@@H](O)[C@H]([*])O[C@@H]1COP(=O)([O-])O[*]
EC numbers: 2.1.1.31 (Transferred entry: 2.1.1.221 and 2.1.1.228)

The same reaction in each source database:
- ModelSEED rxn29931 (S-adenosyl-L-methionine:tRNA (guanine-N1-)-methyltransferase; S-adenosyl-L-methionine:tRNA (guanine-1-N-)-methyltransferase; TRNA-GUANINE-N1--METHYLTRANSFERASE-RXN.c; tRNA (guanine-N1-)-methyltransferase; tRNA guanine 1-methyltransferase; transfer ribonucleate guanine 1-methyltransferase): S-Adenosyl-L-methionine + tRNA-Holder = S-Adenosyl-homocysteine + tRNA containing N1-methylguanine
